hsa-miR-196a-5p
Organism: Homo sapiens
Identifier: MIMAT0000226

Regulation collected from pathway and interaction resources:
- HMGA1 (High mobility group protein HMG-I/HMG-Y) induces transcription of hsa-miR-196a-5p [TransmiR; PMID 19169275]
- MYC (Myc proto-oncogene protein) represses transcription of hsa-miR-196a-5p [TransmiR; PMID 26180042]
- TP53 (Cellular tumor antigen p53) represses transcription of hsa-miR-196a-5p [TransmiR; PMID 26886852]